Organism: Homo sapiens

Regulation collected from pathway and interaction resources:
1. Binding partners, no direction known: KRT31 [HuRI, IntAct; PMID 32296183]

Intercellular roles and location: ecm, intracellular

Target: KRT76
Identifier: Q01546
Protein name: Keratin, type II cytoskeletal 2 oral